SIAH1: innate immunity interactions
Curated in InnateDB. Organism: Homo sapiens.

- MYD88 physically associates with SIAH1 (physical association). coimmunoprecipitation, epithelial cell, embryonic kidney cell line, PMID 21988832